The suggested interplay between natural killer (NK), CD4+ T, B cells, and polymorphonuclear cells (PMN) during pemphigus pathogenesis []
p38 MAPK Signaling in Pemphigus: Implications for Skin Autoimmunity. Athanasios Mavropoulos, et al. Autoimmune Dis. 2013;2013:728529. PMC3722958, Figure 2

Schematic representation of the suggested interplay between natural killer (NK), CD4+ T, B cells, and polymorphonuclear cells (PMN) during pemphigus pathogenesis []. NK cells accumulate from the bloodstream to the epidermis and act as antigen-presenting cells by introducing desmoglein (Dsg3) peptides to CD4+ T cells. p38 MAPK phosphorylation within lymphoid subpopulations such as NK and CD4+ T cells induces expression of IFN-γ, IL-6, and IL-8 that amplify the inflammatory response, MHC-II presentation, and autoantibody production by B cells. The activated T cells further enhance B-cell anti-Dsg3 secretion and presentation to epidermal cells. Anti-Dsg3 activates the p38 MAPK pathway within keratinocytes leading to MAPK-activated protein kinase 2 (MK-2) mediated heat shock protein 27 (Hsp27) phosphorylation, actin microfilament reorganization, and acantholysis.

Text mining of the figure suggests these Homo sapiens genes: MAPKAPK2, MAPKAPK3, CD4, DSG3
